Organisms with evidence: Arabidopsis thaliana col
Source: MetaCyc

Steps:
1. 5-(methylsulfanyl)-2-oxopentanoate + acetyl-CoA + H2O => H+ + 2-[(3'-methylsulfanyl)propyl]malate + coenzyme A (EC 2.3.3.17)
   enzyme: 2-(3'-methylthio)propylmalate synthase [Arabidopsis thaliana], encoded by MAM1 (At5g23010)
   enzyme: 2-(3'-methylthio)propylmalate synthase [Arabidopsis thaliana], encoded by MAM3 (At5g23020); activated by Mn2+; inhibited by EDTA; located in plastid stroma
2. 2-[(3'-methylsulfanyl)propyl]malate => 2-[(2'-methylsulfanyl)propyl]maleate + H2O
   enzyme: 2-(n'-methylthio)alkylmalate dehydratase [Arabidopsis thaliana], encoded by IPMI2 (At2g43100), IPMI1 (At4g13430)
3. 2-[(2'-methylsulfanyl)propyl]maleate + H2O => 3-[(3'-methylsulfanyl)propyl]malate
   enzyme: 2-(n'-methylthio)alkylmalate dehydratase [Arabidopsis thaliana], encoded by IPMI2 (At2g43100), IPMI1 (At4g13430)
4. 3-[(3'-methylsulfanyl)propyl]malate + NAD+ <=> 3-carboxy-6-(methylsulfanyl)-2-oxohexanoate + NADH + H+
   enzyme: isopropylmalate dehydrogenase 3 [Arabidopsis thaliana], encoded by IMDH3 (At5g14200); located in chloroplast
5. 3-carboxy-6-(methylsulfanyl)-2-oxohexanoate + H+ => 6-(methylsulfanyl)-2-oxohexanoate + CO2 (spontaneous)
   enzyme: 3-isopropylmalate dehydrogenase 1, chloroplastic [Arabidopsis thaliana], encoded by IMDH3 (At5g14200); located in chloroplast
6. 6-(methylsulfanyl)-2-oxohexanoate + acetyl-CoA + H2O => H+ + 2-[(4'-methylsulfanyl)butyl]malate + coenzyme A (EC 2.3.3.17)
   enzyme: 2-(4'-methylthio)butylmalate synthase [Arabidopsis thaliana], encoded by MAM3 (At5g23020); activated by Mn2+; inhibited by EDTA; located in plastid stroma
7. 2-[(4'-methylsulfanyl)butyl]malate <=> 2-[(2'-methylsulfanyl)butyl]maleate + H2O
   enzyme: 2-(n'-methylthio)alkylmalate dehydratase [Arabidopsis thaliana], encoded by IPMI2 (At2g43100), IPMI1 (At4g13430)
8. 2-[(2'-methylsulfanyl)butyl]maleate + H2O <=> 3-[(4'-methylsulfanyl)butyl]malate
   enzyme: 2-(n'-methylthio)alkylmalate dehydratase [Arabidopsis thaliana], encoded by IPMI2 (At2g43100), IPMI1 (At4g13430)
9. 3-[(4'-methylsulfanyl)butyl]malate + NAD+ <=> 3-carboxy-7-(methylsulfanyl)-2-oxoheptanoate + NADH + H+
   enzyme: isopropylmalate dehydrogenase 3 [Arabidopsis thaliana], encoded by IMDH3 (At5g14200); located in chloroplast
10. 3-carboxy-7-(methylsulfanyl)-2-oxoheptanoate + H+ => 7-(methylsulfanyl)-2-oxoheptanoate + CO2 (spontaneous)
   enzyme: 3-isopropylmalate dehydrogenase 1, chloroplastic [Arabidopsis thaliana], encoded by IMDH3 (At5g14200); located in chloroplast
11. 7-(methylsulfanyl)-2-oxoheptanoate + acetyl-CoA + H2O => H+ + 2-[(5'-methylsulfanyl)pentyl]malate + coenzyme A (EC 2.3.3.17)
   enzyme: 2-(5'-methylthio)pentylmalate synthase [Arabidopsis thaliana], encoded by MAM3 (At5g23020); activated by Mn2+; inhibited by EDTA; located in plastid stroma
   follows step 1
12. 2-[(5'-methylsulfanyl)pentyl]malate <=> 2-[(2'-methylsulfanyl)pentyl]maleate + H2O
   enzyme: 2-(n'-methylthio)alkylmalate dehydratase [Arabidopsis thaliana], encoded by IPMI2 (At2g43100), IPMI1 (At4g13430)
13. 2-[(2'-methylsulfanyl)pentyl]maleate + H2O <=> 3-[(5'-methylsulfanyl)pentyl]malate
   enzyme: 2-(n'-methylthio)alkylmalate dehydratase [Arabidopsis thaliana], encoded by IPMI2 (At2g43100), IPMI1 (At4g13430)
14. 3-[(5'-methylsulfanyl)pentyl]malate + NAD+ <=> 3-carboxy-8-(methylsulfanyl)-2-oxooctanoate + NADH + H+
   enzyme: isopropylmalate dehydrogenase 3 [Arabidopsis thaliana], encoded by IMDH3 (At5g14200); located in chloroplast
15. 3-carboxy-8-(methylsulfanyl)-2-oxooctanoate + H+ => 8-(methylsulfanyl)-2-oxooctanoate + CO2 (spontaneous)
   enzyme: 3-isopropylmalate dehydrogenase 1, chloroplastic [Arabidopsis thaliana], encoded by IMDH3 (At5g14200); located in chloroplast
16. 8-(methylsulfanyl)-2-oxooctanoate + acetyl-CoA + H2O => H+ + 2-[(6'-methylsulfanyl)hexyl]malate + coenzyme A (EC 2.3.3.17)
   enzyme: 2-(6'-methylthio)hexylmalate synthase [Arabidopsis thaliana], encoded by MAM3 (At5g23020); activated by Mn2+; inhibited by EDTA; located in plastid stroma
17. 2-[(6'-methylsulfanyl)hexyl]malate <=> 2-[(2'-methylsulfanyl)hexyl]maleate + H2O
   enzyme: 2-(n'-methylthio)alkylmalate dehydratase [Arabidopsis thaliana], encoded by IPMI2 (At2g43100), IPMI1 (At4g13430)
18. 2-[(2'-methylsulfanyl)hexyl]maleate + H2O <=> 3-[(6'-methylsulfanyl)hexyl]malate
   enzyme: 2-(n'-methylthio)alkylmalate dehydratase [Arabidopsis thaliana], encoded by IPMI2 (At2g43100), IPMI1 (At4g13430)
19. 3-[(6'-methylsulfanyl)hexyl]malate + NAD+ <=> 3-carboxy-9-(methylsulfanyl)-2-oxononanoate + NADH + H+
   enzyme: isopropylmalate dehydrogenase 3 [Arabidopsis thaliana], encoded by IMDH3 (At5g14200); located in chloroplast
20. 3-carboxy-9-(methylsulfanyl)-2-oxononanoate + H+ => 9-(methylsulfanyl)-2-oxononanoate + CO2 (spontaneous)
   enzyme: 3-isopropylmalate dehydrogenase 1, chloroplastic [Arabidopsis thaliana], encoded by IMDH3 (At5g14200); located in chloroplast
21. 9-(methylsulfanyl)-2-oxononanoate + acetyl-CoA + H2O => H+ + 2-[(7'-methylsulfanyl)heptyl]malate + coenzyme A (EC 2.3.3.17)
   enzyme: 2-(7'-methylthio)heptylmalate synthase [Arabidopsis thaliana], encoded by MAM3 (At5g23020); activated by Mn2+; inhibited by EDTA; located in plastid stroma
22. 2-[(7'-methylsulfanyl)heptyl]malate <=> 2-[(2'-methylsulfanyl)heptyl]maleate + H2O
   enzyme: 2-(n'-methylthio)alkylmalate dehydratase [Arabidopsis thaliana], encoded by IPMI2 (At2g43100), IPMI1 (At4g13430)
23. 2-[(2'-methylsulfanyl)heptyl]maleate + H2O <=> 3-[(7'-methylsulfanyl)heptyl]malate
   enzyme: 2-(n'-methylthio)alkylmalate dehydratase [Arabidopsis thaliana], encoded by IPMI2 (At2g43100), IPMI1 (At4g13430)
24. 3-[(7'-methylsulfanyl)heptyl]malate + NAD+ <=> 3-carboxy-10-(methylsulfanyl)-2-oxodecanoate + NADH + H+
   enzyme: isopropylmalate dehydrogenase 3 [Arabidopsis thaliana], encoded by IMDH3 (At5g14200); located in chloroplast
25. 3-carboxy-10-(methylsulfanyl)-2-oxodecanoate + H+ => 10-(methylsulfanyl)-2-oxodecanoate + CO2 (spontaneous)
   enzyme: 3-isopropylmalate dehydrogenase 1, chloroplastic [Arabidopsis thaliana], encoded by IMDH3 (At5g14200); located in chloroplast
26. 10-(methylsulfanyl)-2-oxodecanoate + a proteinogenic amino acid <=> L-hexahomomethionine + a 2-oxo carboxylate (EC 2.6.1.-)
   no enzyme is linked to this step in the database
27. 9-(methylsulfanyl)-2-oxononanoate + a proteinogenic amino acid <=> L-pentahomomethionine + a 2-oxo carboxylate (EC 2.6.1.-)
   no enzyme is linked to this step in the database
   follows step 20
28. 8-(methylsulfanyl)-2-oxooctanoate + a proteinogenic amino acid <=> L-tetrahomomethionine + a 2-oxo carboxylate (EC 2.6.1.-)
   no enzyme is linked to this step in the database
   follows step 15
29. 7-(methylsulfanyl)-2-oxoheptanoate + a proteinogenic amino acid <=> L-trihomomethionine + a 2-oxo carboxylate (EC 2.6.1.-)
   no enzyme is linked to this step in the database
   follows step 10
30. 6-(methylsulfanyl)-2-oxohexanoate + a proteinogenic amino acid <=> L-dihomomethionine + a 2-oxo carboxylate (EC 2.6.1.-)
   enzyme: 2-oxo-6-methylthiohexanoate aminotransferase [Arabidopsis thaliana], encoded by BCAT3 (At3g49680)
   follows step 5

Genes (6): MAM1, MAM3, IPMI2, IPMI1, IMDH3, BCAT3

This is the pathway aliphatic glucosinolate biosynthesis, side chain elongation cycle

Identifier: PWYQT-4450
Synonyms: methionine elongation
Pathway class: Glucosinolate Biosynthesis
Linked pathways: 10-(methylsulfanyl)-2-oxodecanoate -> glucosinolate biosynthesis from hexahomomethionine; 9-(methylsulfanyl)-2-oxononanoate -> glucosinolate biosynthesis from pentahomomethionine; 8-(methylsulfanyl)-2-oxooctanoate -> glucosinolate biosynthesis from tetrahomomethionine; 7-(methylsulfanyl)-2-oxoheptanoate -> glucosinolate biosynthesis from trihomomethionine; 6-(methylsulfanyl)-2-oxohexanoate -> glucosinolate biosynthesis from dihomomethionine; 5-(methylsulfanyl)-2-oxopentanoate -> glucosinolate biosynthesis from homomethionine -> L-homomethionine biosynthesis
Expected taxonomic range: Brassicales
References: PMID 15860428, 11198818, 16669764, 19674406, 16702431, 11402209, 18162591, 19597944, 11706188, 14740211, 17369439, 12049923

Summary:
General Background

The biosynthesis of aliphatic glucosinolates is divided into three major stages, first the chain elongation of amino acids such as methionine (this pathway) and phenylalanine, followed by the core biosynthesis of the glucosinolates (compare glucosinolate biosynthesis from homomethionine) and finally secondary modifications of the glucosinolates [PMID 12049923] [PMID 16669764].

The structural diversity of glucosinolates results from different precursor amino acids, varying length of the side chain and different patterns of secondary oxidation and esterification [Tokuhisa04]. Over 120 different glucosinolates have been described so far in plants [PMID 11198818]. Glucosinolates belong to one of the largest group of secondary metabolites found in the model plant Arabidopsis thaliana [PMID 15860428], where 39 glucosinolates have been identified in 34 different ecotypes indicating the plasticity of glucosinolate biosynthesis. A significant part of that diversity of aliphatic glucosinolates in Arabidopsis is based on varying side chain length [PMID 11402209].

About This Pathway

The reaction sequence that is characteristic for the side chain elongation of methionine comprises three steps. Those reactions form a cycle which is repeatedly run through for the production of the C3 to C8 glucosinolates (the number of C refers to the number of methylene groups in the side chain) found in Arabidopsis [PMID 17369439]. The first step is the condensation of acetyl-CoA with the deaminated 2-oxo-derivative of methionine, followed by the isomerization of the generated 2-malate derivative to form a 3-malate derivative which finally undergoes oxidative decarboxylation yielding a 2-oxo acid that is elongated by one more methylene group and can either reenter the cycle or proceed to the core biosynthetic steps [PMID 16669764].

This side chain elongation cycle very much resembles the reaction sequence being found in L-leucine biosynthesis. Therefore it was not surprising that enzymes of leucine biosynthesis also function in methionine chain elongation leading to glucosinolate biosynthesis, and vise versa [PMID 18162591, 19597944, 19674406].
